MNXR157429: Fecosterol synthesis

Reaction: CO2 + 3 NADP(+) + fecosterol + 4 H2O = 3 O2 + 4alpha-Methylfecosterol + 3 NADPH
Not balanced or not checked.
Compounds:
- CO2 (MNXM13; chebi:16526), CO2, charge 0, SMILES O=C=O
- NADP(+) (MNXM5; chebi:58349), C21H25N7O17P3, charge -3, SMILES NC(=O)C1=CC=C[N+]([C@@H]2O[C@H](COP(=O)([O-])OP(=O)([O-])OC[C@H]3O[C@@H](N4C=NC5=C4N=CN=C5N)[C@H](OP(=O)([O-])[O-])[C@@H]3O)[C@@H](O)[C@H]2O)=C1
- fecosterol (MNXM731707; chebi:17038), C28H46O, charge 0, SMILES C=C(CC[C@@H](C)[C@H]1CC[C@H]2C3=C(CC[C@]12C)[C@@]1(C)CC[C@H](O)C[C@@H]1CC3)C(C)C
- H2O (WATER; mnx:WATER), H2O, charge 0, SMILES [H]O[H]
- O2 (MNXM735438; chebi:15379), O2, charge 0, SMILES O=O
- 4alpha-Methylfecosterol (MNXM737287; biggM:mfecostrl)
- NADPH (MNXM738702; chebi:57783), C21H26N7O17P3, charge -4, SMILES NC(=O)C1=CN([C@@H]2O[C@H](COP(=O)([O-])OP(=O)([O-])OC[C@H]3O[C@@H](N4C=NC5=C4N=CN=C5N)[C@H](OP(=O)([O-])[O-])[C@@H]3O)[C@@H](O)[C@H]2O)C=CC1

The same reaction in each source database:
- BiGG FCSTOLS_c (Fecosterol synthesis): CO2 CO2 + 4 H2O H2O + 3 Nicotinamide adenine dinucleotide phosphate + Fecosterol C28H46O = 3 H+ + 3 Nicotinamide adenine dinucleotide phosphate - reduced + 3 O2 O2 + 4alpha-Methylfecosterol
